A KEGG ortholog group

## Functional classification
- KEGG Orthology (KO) > Brite Hierarchies > Protein families: metabolism > Peptidases and inhibitors
- Peptidases and inhibitors > Serine peptidases > Family S10

This ortholog is vitellogenic carboxypeptidase-like protein.
KEGG ortholog K09645
Symbol: CPVL
EC: 3.4.16.-

## Genes in model organisms
- Homo sapiens (human): CPVL
- Mus musculus (house mouse): Cpvl
- Drosophila melanogaster (fruit fly): CG4572
- Arabidopsis thaliana (thale cress): scpl50
- Rattus norvegicus (rat): Cpvl
- Danio rerio (zebrafish): cpvl
- Oryza sativa japonica (Japanese rice): 4326667, 4339736, 4339737, 4339738

## Cross-references
- GO: 0004185

## References
- Cho WL et al. An extraovarian protein accumulated in mosquito oocytes is a carboxypeptidase activated in embryos. Proc Natl Acad Sci U S A 88:10821-4 (1991) PMID:1961751
- Harris J et al. A vitellogenic-like carboxypeptidase expressed by human macrophages is localized in endoplasmic reticulum and membrane ruffles. Int J Exp Pathol 87:29-39 (2006) doi:10.1111/j.0959-9673.2006.00450.x
